SCN1B (Homo sapiens): relations recorded in HumanCyc
The pairs below are inferred automatically from reactions and complexes. Any citations are for those, not for the pair itself.

SCN1B catalyses a step that follows the step catalysed by ATP1A1 [PMID 1309946, 1325650, 2430951, 2477373, 2559024, 2838329 and 51 more]; ATP1A2 [PMID 1309946, 1325650, 2430951, 2477373, 2559024, 2838329 and 51 more]; ATP1A3 [PMID 1309946, 1325650, 2430951, 2477373, 2559024, 2838329 and 51 more]; ATP1A4 [PMID 1309946, 1325650, 2430951, 2477373, 2559024, 2838329 and 51 more]; ATP1B1 [PMID 1309946, 1325650, 2430951, 2477373, 2559024, 2838329 and 51 more]; ATP1B2 [PMID 1309946, 1325650, 2430951, 2477373, 2559024, 2838329 and 51 more]; ATP1B3 [PMID 1309946, 1325650, 2430951, 2477373, 2559024, 2838329 and 51 more]; FXYD2 [PMID 1309946, 1325650, 2430951, 2477373, 2559024, 2838329 and 51 more]; NKAIN1; NKAIN2; NKAIN3; NKAIN4; SLC24A2; SLC24A3; SLC24A4; SLC24A5; SLC8A1; SLC8A2.
SCN1B catalyses a step that precedes the step catalysed by ATP1A1 [PMID 1309946, 1325650, 2430951, 2477373, 2559024, 2838329 and 51 more]; ATP1A2 [PMID 1309946, 1325650, 2430951, 2477373, 2559024, 2838329 and 51 more]; ATP1A3 [PMID 1309946, 1325650, 2430951, 2477373, 2559024, 2838329 and 51 more]; ATP1A4 [PMID 1309946, 1325650, 2430951, 2477373, 2559024, 2838329 and 51 more]; ATP1B1 [PMID 1309946, 1325650, 2430951, 2477373, 2559024, 2838329 and 51 more]; ATP1B2 [PMID 1309946, 1325650, 2430951, 2477373, 2559024, 2838329 and 51 more]; ATP1B3 [PMID 1309946, 1325650, 2430951, 2477373, 2559024, 2838329 and 51 more]; FXYD2 [PMID 1309946, 1325650, 2430951, 2477373, 2559024, 2838329 and 51 more]; NKAIN1; NKAIN2; NKAIN3; NKAIN4; SLC24A2; SLC24A3; SLC24A4; SLC24A5 [PMID 1309946, 1325650, 7720699, 8626462, 8987816, 9037075 and 41 more]; SLC8A1; SLC8A2.
SCN1B controls transport of the chemical sodium(1+) [PMID 1309946, 1325650, 7720699, 8626462, 8987816, 9037075 and 38 more].